MNXR183326: reaction in the MetaNetX namespace

Reaction: (6S)-5,6,7,8-tetrahydrofolate + acetyl-CoA + H(+) = (6S)-5-methyl-5,6,7,8-tetrahydrofolate + carbon monoxide(1+) + CoA
Mass and charge balanced.
Compounds:
- (6S)-5,6,7,8-tetrahydrofolate (MNXM1103936; chebi:57453), C19H21N7O6, charge -2, SMILES NC1=NC2=C(N[C@@H](CNC3=CC=C(C(=O)N[C@@H](CCC(=O)[O-])C(=O)[O-])C=C3)CN2)C(=O)N1
- acetyl-CoA (MNXM1104266; chebi:57288), C23H34N7O17P3S, charge -4, SMILES CC(=O)SCCNC(=O)CCNC(=O)[C@H](O)C(C)(C)COP(=O)([O-])OP(=O)([O-])OC[C@H]1O[C@@H](N2C=NC3=C2N=CN=C3N)[C@H](O)[C@@H]1OP(=O)([O-])[O-]
- H(+) (MNXM1; mnx:PROTON), H, charge 1, SMILES [H+]
- (6S)-5-methyl-5,6,7,8-tetrahydrofolate (MNXM1363963; chebi:18608), C20H23N7O6, charge -2, SMILES CN1C2=C(N=C(N)NC2=O)NC[C@@H]1CNC1=CC=C(C(=O)N[C@@H](CCC(=O)[O-])C(=O)[O-])C=C1
- carbon monoxide(1+) (MNXM726638; chebi:58072), CHO, charge 1, SMILES [H]C#[O+]
- CoA (MNXM727276; chebi:57287), C21H32N7O16P3S, charge -4, SMILES CC(C)(COP(=O)([O-])OP(=O)([O-])OC[C@H]1O[C@@H](N2C=NC3=C2N=CN=C3N)[C@H](O)[C@@H]1OP(=O)([O-])[O-])[C@@H](O)C(=O)NCCC(=O)NCCS

The same reaction in each source database:
- ModelSEED rxn40099: Acetyl-CoA + H+ + Tetrahydrofolate = CoA + CO + 5-Methyltetrahydrofolate
